Protein lipoylation via exogenous pathway in Homo sapiens (Human)

Class: Protein modification

Sub-pathway: protein N(6)-(lipoyl)lysine from lipoate
Step 2 of 2: Lipoyl amidotransferase LIPT1, mitochondrial, gene LIPT1, UniProt Q9Y234, EC 2.3.1.200, 2.3.1.-
  N(6)-[(R)-lipoyl]-L-lysyl-[glycine-cleavage complex H protein] + L-lysyl-[lipoyl-carrier protein] => L-lysyl-[glycine-cleavage complex H protein] + N(6)-[(R)-lipoyl]-L-lysyl-[lipoyl-carrier protein] [RHEA:16413] PMID:29987032
  (R)-lipoyl-5'-AMP + L-lysyl-[lipoyl-carrier protein] = N(6)-[(R)-lipoyl]-L-lysyl-[lipoyl-carrier protein] + AMP + 2 H(+) [RHEA:20473]
  Location: Mitochondrion
  Function: Lipoyl amidotransferase that catalyzes the transfer of lipoyl moieties from lipoyl-protein H of the glycine cleavage system (lipoyl-GCSH) to E2 subunits of the pyruvate dehydrogenase complex (PDCE2) (PubMed:29987032). Unable to catalyze the transfer of octanoyl from octanoyl-GCSH to PDCE2 (PubMed:29987032). In vitro, it is also able to catalyze the transfer of the lipoyl group from lipoyl-AMP to the specific lysine residue of lipoyl domains of lipoate-dependent enzymes but this reaction may not be physiologically relevant (Probable).
